EIF4A1P10 (Homo sapiens): relations recorded in Comparative Toxicogenomics Database
Pathway Commons computed the links between genes from records about chemicals. Many just mean that two genes share a chemical or a treatment in the cited papers.

EIF4A1P10 has its expression controlled by NAT10 [PMID 35877022].